Threonine and Lysine Metabolism in Escherichia coli DH1
Subsystem of iEcDH1_1363, a genome-scale metabolic model of Escherichia coli DH1. It holds 19 reactions and 19 genes.
The model file names no subsystems; reactions are grouped by the subsystem or pathway that their identifiers have in BiGG, VMH, KEGG or MetaCyc, so a group may be only a fragment of its pathway.

- L-Aspartate + ATP <-> 4-Phospho-L-aspartate + ADP in the cytosol. Aspartate kinase (EC 2.7.2.4), encoded by EcDH1_3594 or EcDH1_4045 or EcDH1_3973. Rhea 23779, 23777; KEGG R00480; MetaNetX MNXR96085.
- L-Aspartate 4-semialdehyde + Nicotinamide adenine dinucleotide phosphate + Phosphate <-> 4-Phospho-L-aspartate + H+ + Nicotinamide adenine dinucleotide phosphate - reduced in the cytosol. Aspartate-semialdehyde dehydrogenase (EC 1.2.1.11), encoded by EcDH1_0281. Rhea 24285, 24284; KEGG R02291; MetaNetX MNXR96039.
- L-Allo-threonine + Nicotinamide adenine dinucleotide phosphate <-> L-2-Amino-3-oxobutanoate + H+ + Nicotinamide adenine dinucleotide phosphate - reduced in the cytosol. L-allo-threonine dehydrogenase (EC 1.1.1.381), encoded by EcDH1_2106. Rhea 30057, 30058; KEGG R10851; MetaNetX MNXR96121.
- L-2-Amino-3-oxobutanoate + H+ -> Aminoacetone + CO2 in the cytosol. L-2-amino-3-oxobutanoate decarboxylation (spontaneous) (EC 1.1.1.381), spontaneous (no gene). Rhea 25654, 25655; KEGG R03758; MetaNetX MNXR95851.
- Aminoacetone + H+ + Nicotinamide adenine dinucleotide - reduced <-> 1-Aminopropan-2-ol + Nicotinamide adenine dinucleotide in the cytosol. Aminopropanol dehydrogenase reversible (EC 2.3.1.37, 1.1.1.75), encoded by EcDH1_4040. Rhea 16520, 16519; KEGG R03759; MetaNetX MNXR95894.
- L-Homoserine + Nicotinamide adenine dinucleotide phosphate <-> L-Aspartate 4-semialdehyde + H+ + Nicotinamide adenine dinucleotide phosphate - reduced in the cytosol. Homoserine dehydrogenase (NADPH) (EC 1.1.1.3), encoded by EcDH1_4045 or EcDH1_3594. Rhea 15761, 15764; KEGG R01775; MetaNetX MNXR100734.
- L-Aspartate 4-semialdehyde + Pyruvate -> 2,3-Dihydrodipicolinate + 2 H2O + H+ in the cytosol. Dihydrodipicolinate synthase, encoded by EcDH1_1191. Rhea 14846, 14848; MetaNetX MNXR125801.
- 2,3-Dihydrodipicolinate + H+ + Nicotinamide adenine dinucleotide phosphate - reduced -> Nicotinamide adenine dinucleotide phosphate + 2,3,4,5-Tetrahydrodipicolinate in the cytosol. Dihydrodipicolinate reductase (NADPH) (EC 1.3.1.26), encoded by EcDH1_3568. MetaNetX MNXR134418.
- H2O + Succinyl-CoA + 2,3,4,5-Tetrahydrodipicolinate -> Coenzyme A + N-Succinyl-2-L-amino-6-oxoheptanedioate in the cytosol. Tetrahydrodipicolinate succinylase (EC 2.3.1.117), encoded by EcDH1_3437. Rhea 17325, 17327; KEGG R04365; MetaNetX MNXR104806.
- 2-Oxoglutarate + N-Succinyl-LL-2,6-diaminoheptanedioate <-> L-Glutamate + N-Succinyl-2-L-amino-6-oxoheptanedioate in the cytosol. Succinyldiaminopimelate transaminase (EC 2.6.1.17), encoded by EcDH1_0353. Rhea 11960, 11961; KEGG R04475; MetaNetX MNXR104301.
- ATP + L-Homoserine -> ADP + H+ + O-Phospho-L-homoserine in the cytosol. Homoserine kinase (EC 2.7.1.39), encoded by EcDH1_3593. Rhea 13985, 13987; KEGG R01771; MetaNetX MNXR100737.
- H2O + O-Phospho-L-homoserine -> Phosphate + L-Threonine in the cytosol. Threonine synthase (EC 4.2.3.1), encoded by EcDH1_3592. Rhea 10842, 10841; KEGG R01466; MetaNetX MNXR104846.
- L-Threonine -> Acetaldehyde + Glycine in the cytosol. Threonine aldolase (EC 4.1.2.5, 4.1.2.48), encoded by EcDH1_1117 or EcDH1_2772. Rhea 19625, 19626; KEGG R00751; MetaNetX MNXR104833.
- H2O + N-Succinyl-LL-2,6-diaminoheptanedioate -> LL-2,6-Diaminoheptanedioate + Succinate in the cytosol. Succinyl-diaminopimelate desuccinylase (EC 3.5.1.18), encoded by EcDH1_1198. Rhea 22611, 22608; KEGG R02734; MetaNetX MNXR104300.
- LL-2,6-Diaminoheptanedioate <-> Meso-2,6-Diaminoheptanedioate in the cytosol. Diaminopimelate epimerase (EC 5.1.1.7), encoded by EcDH1_4170. Rhea 15396, 15395; KEGG R02735; MetaNetX MNXR97143.
- Meso-2,6-Diaminoheptanedioate + H+ -> CO2 + L-Lysine in the cytosol. Diaminopimelate decarboxylase (EC 4.1.1.20), encoded by EcDH1_0852. Rhea 15101, 15104; KEGG R00451; MetaNetX MNXR97141.
- H+ + L-Lysine -> 1,5-Diaminopentane + CO2 in the cytosol. Lysine decarboxylase (EC 4.1.1.18), encoded by EcDH1_3417. Rhea 22353, 22354; KEGG R00462; MetaNetX MNXR101256.
- L-Allo-threonine -> Acetaldehyde + Glycine in the cytosol. L-allo-Threonine Aldolase, encoded by EcDH1_1117 or EcDH1_2772.
- H2O + L-Threonine O-3-phosphate -> Phosphate + L-Threonine in the periplasm. Phospho-L-threonine phosphatase (periplasmic) (EC 3.1.3), encoded by EcDH1_3937. Rhea 30582, 30580; MetaNetX MNXR103332.

Genes: EcDH1_0281, EcDH1_3594, EcDH1_4045, EcDH1_3973, EcDH1_2106, EcDH1_4040, EcDH1_3568, EcDH1_0852, EcDH1_1191, EcDH1_4170, EcDH1_3593, EcDH1_3417, EcDH1_1198, EcDH1_0353, EcDH1_3437, EcDH1_1117, EcDH1_2772, EcDH1_3592, EcDH1_3937